RTG2 (SGD:S000003221)
Organism: Saccharomyces cerevisiae S288C
Type: Gene Ontology causal activity model

Annotated activities:
- RTG2 acts in mitochondria-nucleus signaling pathway [PMID 7493987]
- RTG2 acts in maintenance of DNA trinucleotide repeats [PMID 12399373]
- RTG2 acts in positive regulation of transcription by RNA polymerase II [PMID 7493987]
- RTG2 acts in regulation of transcription by RNA polymerase II (happens during cellular response to nitrogen compound) [PMID 11687605]
- RTG2 acts in regulation of transcription by RNA polymerase II [PMID 8422683]
- RTG2 acts in protein localization to nucleus (input RTG3) [PMID 10848632]
- RTG2 acts in protein import into nucleus (input RTG1; input RTG3) [PMID 11076970]
- RTG2 has phosphoprotein binding; input MKS1 [PMID 14536080]
Other statements:
- RTG2 (located in cytoplasm) [PMID 10848632]
- RTG2 (located in euchromatin) [PMID 12446794]